Ethylene biosynthesis via S-adenosyl-L-methionine in Malus domestica (Apple) (Pyrus malus)

Class: Alkene biosynthesis

Sub-pathway: ethylene from S-adenosyl-L-methionine
Step 1 of 2: 1-aminocyclopropane-1-carboxylate synthase, gene ACS-1, UniProt P37821, EC 1.4.-.-, 4.4.1.14
  S-adenosyl-L-methionine = 1-aminocyclopropane-1-carboxylate + S-methyl-5'-thioadenosine + H(+) [RHEA:21744] PMID:11591146, PMID:7809054
  (2S)-2-amino-3-butenoate + H2O = 2-oxobutanoate + NH4(+) [RHEA:51916] PMID:10704193
  Cofactors: pyridoxal 5'-phosphate
  Regulation: Inhibited by L-aminoethoxyvinylglycine (AVG) (PubMed:12228256). Inhibited by L-vinylglycine (L-VG) (PubMed:10704193). Inhibited by S-methylmethionine through a L-VG ketimine intermediate (PubMed:14678788).
  Function: Catalyzes the formation of 1-aminocyclopropane-1-carboxylate, a direct precursor of ethylene in higher plants (PubMed:11591146, PubMed:7809054). Also catalyzes the conversion of L-vinylglycine (L-VG) to alpha-ketobutyrate and ammonia (PubMed:10704193). Can use S-methylmethionine as substrate (PubMed:14678788).
  Evidence for the pathway: curator inference
Step 2 of 2: 1-aminocyclopropane-1-carboxylate oxidase 2, gene ACO2, UniProt O48882, EC 1.14.17.4
  1-aminocyclopropane-1-carboxylate + L-ascorbate + O2 = ethene + L-dehydroascorbate + hydrogen cyanide + CO2 + 2 H2O [RHEA:23640]
  Cofactors: Fe cation
Step 2 of 2: 1-aminocyclopropane-1-carboxylate oxidase 1, UniProt Q00985, EC 1.14.17.4
  1-aminocyclopropane-1-carboxylate + L-ascorbate + O2 = ethene + L-dehydroascorbate + hydrogen cyanide + CO2 + 2 H2O [RHEA:23640]
  Cofactors: Fe cation
